Siroheme biosynthesis in Pseudomonas entomophila (strain DSM 28517 / CCUG 61470 / CECT 7985 / L48)

Class: Porphyrin-containing compound metabolism

Sub-pathway: precorrin-2 from uroporphyrinogen III
Step 1 of 1: Siroheme synthase, gene cysG (PSEEN2217), UniProt Q1IBC9, EC 2.1.1.107, 1.3.1.76, 4.99.1.4
  uroporphyrinogen III + 2 S-adenosyl-L-methionine = precorrin-2 + 2 S-adenosyl-L-homocysteine + H(+) [RHEA:32459]
  precorrin-2 + NAD(+) = sirohydrochlorin + NADH + 2 H(+) [RHEA:15613]
  siroheme + 2 H(+) = sirohydrochlorin + Fe(2+) [RHEA:24360]
  Evidence for the pathway: by sequence model

Sub-pathway: sirohydrochlorin from precorrin-2
Step 1 of 1: Siroheme synthase, gene cysG (PSEEN2217), UniProt Q1IBC9, EC 2.1.1.107, 1.3.1.76, 4.99.1.4
  uroporphyrinogen III + 2 S-adenosyl-L-methionine = precorrin-2 + 2 S-adenosyl-L-homocysteine + H(+) [RHEA:32459]
  precorrin-2 + NAD(+) = sirohydrochlorin + NADH + 2 H(+) [RHEA:15613]
  siroheme + 2 H(+) = sirohydrochlorin + Fe(2+) [RHEA:24360]
  Evidence for the pathway: by sequence model

Sub-pathway: siroheme from sirohydrochlorin
Step 1 of 1: Siroheme synthase, gene cysG (PSEEN2217), UniProt Q1IBC9, EC 2.1.1.107, 1.3.1.76, 4.99.1.4
  uroporphyrinogen III + 2 S-adenosyl-L-methionine = precorrin-2 + 2 S-adenosyl-L-homocysteine + H(+) [RHEA:32459]
  precorrin-2 + NAD(+) = sirohydrochlorin + NADH + 2 H(+) [RHEA:15613]
  siroheme + 2 H(+) = sirohydrochlorin + Fe(2+) [RHEA:24360]
  Evidence for the pathway: by sequence model
